Mechanism of function of C
Christensenella minuta Alleviates Acetaminophen-Induced Hepatotoxicity by Regulating Phenylalanine Metabolism. Ting Yao, et al. Nutrients. 2024 Jul;16(14). PMC11280030, F10

The mechanism of function of C. minuta and phenylalanine on AILD. Administration of phenylalanine leads to disruption of gut microbiota, making the liver more susceptible to drug damage, increasing inflammation and oxidative stress levels. C. minuta regulates phenylalanine metabolism, restores gut microbiota diversity, regulates MAPK pathway, reduces inflammation and oxidative stress levels, and alleviates liver damage finally

Text mining of the figure suggests these Homo sapiens genes: MAPK8, MAPK9, MAPK10, MAPK1, MAPK3, MAPK11, MAPK12, MAPK13, MAPK14, CRK, AIMP2, GRAP2, AHSA1, POLDIP2, JUN, CYP2B6, AOPEP, RBM14, KANK2, CACYBP, TP53INP1, TSACC, RBM14-RBM4, MAP2K2, MAP2K1, FOXO1, FOXO3, FOXO4, FOXO6
